Schematic display of G-protein-coupled receptors (GPCRs) signalling in cognitive impairment
G-Protein-Coupled Receptors in CNS: A Potential Therapeutic Target for Intervention in Neurodegenerative Disorders and Associated Cognitive Deficits. Shofiul Azam, et al. Cells. 2020 Feb;9(2):506. PMC7072884, F1

Schematic display of G-protein-coupled receptors (GPCRs) signalling in cognitive impairment. Depending on the agonist or inverse agonist ligand binding, the PI3/Akt-signalling pathway signals Bax and Casp-9 while increasing neurofibrillary tangle (NFT) formation via phosphorylation. PI3/Akt-signalling hyperphosphorylation also activates glycogen synthase kinase-3β (GSK-3β), which increases either or both tau protein phosphorylation and amyloid precursor protein (APP). Phosphorylated tau protein forms neurofibrillary tangles (NFTs) and regulates cognitive function. Similarly, APP metabolism regulates Aβ-plaque formation and controls cognition. Moreover, neuronal and dendritic plasticity is required for synaptic growth, regeneration, and memory formation, and it depends on extracellular signal-regulated kinase (ERK ½) modulation. Depending on the ligands, GPCRs activate cAMP-response element-binding protein (CREB) via the cAMP/ERK ½ pathway and regulate cognition (based on [,]).

Candidate Homo sapiens genes, from OCR of the figure and alias matching: BLK, BIK, CASP9
